Organism: Pseudomonas putida (strain ATCC 47054 / DSM 6125 / CFBP 8728 / NCIMB 11950 / KT2440)

Sub-pathway: L-leucine from 3-methyl-2-oxobutanoate
Step 1 of 4: 2-isopropylmalate synthase, gene leuA (PP_1025), UniProt Q88P28, EC 2.3.3.13
  3-methyl-2-oxobutanoate + acetyl-CoA + H2O = (2S)-2-isopropylmalate + CoA + H(+) [RHEA:21524]
  Cofactors: Mg(2+)
  Location: Cytoplasm
  Evidence for the pathway: by sequence model
Step 2 of 4: 3-isopropylmalate dehydratase large subunit, gene leuC (PP_1985), UniProt Q88LE8, EC 4.2.1.33
  (2R,3S)-3-isopropylmalate = (2S)-2-isopropylmalate [RHEA:32287]
  Cofactors: [4Fe-4S] cluster
  Evidence for the pathway: by sequence model
Step 2 of 4: 3-isopropylmalate dehydratase small subunit, gene leuD (PP_1986), UniProt Q88LE7, EC 4.2.1.33
  (2R,3S)-3-isopropylmalate = (2S)-2-isopropylmalate [RHEA:32287]
  Function: Catalyzes the isomerization between 2-isopropylmalate and 3-isopropylmalate, via the formation of 2-isopropylmaleate.
  Evidence for the pathway: by sequence model
Step 3 of 4: 3-isopropylmalate dehydrogenase, gene leuB (PP_1988), UniProt Q88LE5, EC 1.1.1.85
  (2R,3S)-3-isopropylmalate + NAD(+) = 4-methyl-2-oxopentanoate + CO2 + NADH [RHEA:32271]
  Cofactors: Mg(2+), Mn(2+)
  Location: Cytoplasm
  Evidence for the pathway: by sequence model

Pathway: L-leucine biosynthesis (amino-acid biosynthesis) in Pseudomonas putida (strain ATCC 47054 / DSM 6125 / CFBP 8728 / NCIMB 11950 / KT2440).
